Vamp5 (MGI:MGI:1858622)
GO-CAM causal activity model. Organism: Mus musculus.

Annotated activities:
- Vamp5 acts causally upstream of or within skeletal muscle tissue development [PMID 9725904]
- Vamp5 acts causally upstream of or within Golgi to plasma membrane protein transport [PMID 20582536]
Other statements:
- Vamp5 (located in plasma membrane) [PMID 12682051]
- Vamp5 (located in plasma membrane) [PMID 9725904]